Relations of Homo sapiens CEP170B in PhosphoSitePlus, through Pathway Commons

CEP170B has its phosphorylation controlled by CHEK1 [PMID 18669648, 20068231, 21712546, 21851590, 21857030, 21983960 and 11 more].